Ortholog: cycloastragenol 3-O-xylosyltransferase
KEGG ortholog K29322
Symbol: UGT15
EC: 2.4.2.-

Reactions catalysed
- Cycloastragenol + UDP-D-xylose <=> Cycloastragenol-3-O-beta-D-xyloside + UDP (R13806)
- Brachyoside B + UDP-D-xylose <=> Astragaloside IV + UDP (R13805)

Pathways
- Biosynthesis of various plant secondary metabolites (map00999)

References
- Duan Y et al. Functional characterization of a cycloartenol synthase and four glycosyltransferases in the biosynthesis of cycloastragenol-type astragalosides  from Astragalus membranaceus. Acta Pharm Sin B 13:271-283 (2023) doi:10.1016/j.apsb.2022.05.015
